MIBiG BGC0002986: MS-271

Organism: Streptomyces sp MS-271  (NCBI taxon 1931)
Biosynthetic class: ribosomal, RiPP (RiPP type Lasso peptide; precursor peptide mslA, core MSAIYEPPMLQEVGDFEELTKCLGVGSCNDFAGCGYAIVCFW)
Locus: LC381634.1, positions 1-28457. Evidence linking the locus to the compound: Heterologous expression [doi:10.1039/d0sc06308h, doi:10.1002/cbic.201800315, doi:10.1038/s41467-023-40232-x]; Enzymatic assays [doi:10.1039/d0sc06308h]
Annotation: completeness complete, quality high, entry pending.

Compounds
- MS-271: C97H131N23O26S4, 2161.8518 Da; class Macrocyclic; SMILES CC[C@H](C)[C@@H]1C(=O)N[C@H](C(=O)N[C@@H](CSSC[C@@H]2C(=O)N[C@H](C(=O)N[C@H]3CC(=O)N[C@H](CSSC[C@H](C(=O)NCC(=O)N[C@@H](C(=O)N[C@H](C(=O)N1)C)CC4=CC=C(C=C4)O)NC(=O)CNC(=O)[C@H](NC(=O)[C@@H](NC3=O)CC5=CC=CC=C5)C)C(=O)N[C@H](C(=O)NCC(=O)N[C@H](C(=O)NCC(=O)N[C@H](C(=O)N2)CO)C(C)C)CC(C)C)CC(=O)N)C(=O)N[C@@H](CC6=CC=CC=C6)C(=O)N[C@@H](CC7=CNC8=CC=CC=C87)C(=O)O)C(C)C; structure evidence: MS/MS [doi:10.1039/d0sc06308h]; database ids npatlas:NPA024450

Genes, in cluster order
- BBD82028.1 (639 aa, + strand): IclR family transcriptional regulator. predicted role: regulatory
- BBD82029.1 (526 aa, - strand): MSF transporter. predicted role: transport
- BBD82030.1 (249 aa, + strand): TetR/AcrR family transcriptional regulator. predicted role: regulatory
- BBD82031.1 (557 aa, - strand): hypothetical protein
- BBD82032.1 (266 aa, - strand): hypothetical protein
- BBD82033.1 (154 aa, + strand): hypothetical protein
- BBD82034.1 (137 aa, + strand): hypothetical protein
- BBD82035.1 (131 aa, - strand): hypothetical protein
- mslR1 (BBD82036.1; 230 aa, - strand): LuxR family transcriptional regulator. predicted role: regulatory
- mslG (BBD82037.1; 377 aa, + strand): sensor histidine kinase. predicted role: regulatory
- mslD1 (BBD82038.1; 307 aa, + strand): ABC transporter. predicted role: transport
- mslD2 (BBD82039.1; 250 aa, + strand): ABC transporter
- mslA (BBD82040.1; 42 aa, + strand): precursor
- mslC (BBD82041.1; 613 aa, + strand): asparagine synthetase. predicted role: biosynthetic; domains Asn_synthase
- mslB1 (BBD82042.1; 87 aa, + strand): PqqD family protein. predicted role: biosynthetic, additional; domains Lasso_Fused_RRE, Stand_Alone_Lasso_RRE, PF05402
- mslB2 (BBD82043.1; 156 aa, + strand): cysteine protease. predicted role: biosynthetic; domains PF13471
- mslD3 (BBD82044.1; 321 aa, + strand): ABC transporter. predicted role: transport
- mslD4 (BBD82045.1; 289 aa, + strand): ABC transporter. predicted role: transport
- mslE (BBD82046.1; 181 aa, + strand): DoxX family protein
- mslF (BBD82047.1; 246 aa, + strand): protein disulfide isomerase
- mslH (BBD82048.1; 440 aa, + strand): hypothetical protein
- mslR2 (BBD82049.1; 224 aa, + strand): LuxR family transcriptional regulator. predicted role: regulatory
- BBD82050.1 (131 aa, + strand): hypothetical protein
- BBD82051.1 (447 aa, + strand): hypothetical protein
- BBD82052.1 (551 aa, + strand): hypothetical protein

References: doi:10.1039/d0sc06308h, doi:10.1002/cbic.201800315, doi:10.1038/s41467-023-40232-x